Organism: Homo sapiens

Regulation collected from pathway and interaction resources:
1. ABL1 (Tyrosine-protein kinase ABL1) activates [this gene product] [HPRD, PhosphoSite, REACH, SIGNOR, SPIKE, Sparser, iPTMnet, phosphoELM; PMID 12777400, 12950161, 24602691, 26117330, 26340608, 26375285, 29535798, 20841568]
2. ABL2 (Tyrosine-protein kinase ABL2) activates [this gene product] [HPRD, HPRD-phos, PhosphoPoint, PhosphoSite, SIGNOR, SPIKE, iPTMnet, phosphoELM; PMID 12777400, 12950161, 20841568]
3. FOXO3 (Forkhead box protein O3) activates [this gene product] [SPIKE, Wang; PMID 11884717]
4. PRKCD (Protein kinase C delta type) activates [this gene product] [PhosphoSite, REACH, SIGNOR, Sparser, iPTMnet; PMID 24211614]
5. Signalling regulators without a cited paper, each acts on [this gene product]: A0A173G4P4 [iPTMnet]; ATM [PhosphoPoint]
6. Signalling regulators without a cited paper, each inhibits [this gene product]: AKT1 [Wang]
7. Signalling regulators without a cited paper, each activates [this gene product]: MAP4K5, SIRT1 [Wang]
8. FOXO1 (Forkhead box protein O1) induces transcription of [this gene product] [ExTRI, GEREDB, KEGG, NTNU.Curated; PMID 17186497, 18420577, 19940161, 21185807]
9. FOXO3 (Forkhead box protein O3) induces transcription of [this gene product] [ExTRI, GEREDB, KEGG, TFe, DoRothEA confidence A; PMID 18195003, 18772130, 19324885]
10. PPARG (Peroxisome proliferator-activated receptor gamma) induces transcription of [this gene product] [ExTRI, NTNU.Curated, TRRUST, DoRothEA confidence D; PMID 12456800, 16951334, 20075562]
11. SP1 (Transcription factor Sp1) induces transcription of [this gene product] [ExTRI, RegNetwork, TFactS, TRED, TRRD, TRRUST, DoRothEA confidence A; PMID 11479230, 12538496]
12. TP53 (Cellular tumor antigen p53) induces transcription of [this gene product] [ExTRI, NTNU.Curated; PMID 15059885, 18487368]
13. BTG2 (Protein BTG2) induces transcription of [this gene product] [SIGNOR; PMID 22493435]
14. EGR1 (Early growth response protein 1) induces transcription of [this gene product] [ExTRI, PAZAR, RegNetwork, TFactS, TRED, DoRothEA confidence A; PMID 11479230]
15. EGR3 (Early growth response protein 3) induces transcription of [this gene product] [TRRUST, DoRothEA confidence D; PMID 1906159]
16. ETV1 (ETS translocation variant 1) induces transcription of [this gene product] [TRRUST, DoRothEA confidence D; PMID 19763505]
17. NFE2L2 (Nuclear factor erythroid 2-related factor 2) induces transcription of [this gene product] [SIGNOR, TRRUST, DoRothEA confidence D; PMID 22493435]
18. POU2F1 (POU domain, class 2, transcription factor 1) induces transcription of [this gene product] [ExTRI, NTNU.Curated; PMID 21985966]
19. PPARD (Peroxisome proliferator-activated receptor delta) induces transcription of [this gene product] [GEREDB, SIGNOR, TRRUST, DoRothEA confidence D; PMID 18048767]
20. RXRA (Retinoic acid receptor RXR-alpha) induces transcription of [this gene product] [NTNU.Curated; PMID 20075562]
21. hsa-miR-30b-5p targets the mRNA of [this gene product] [miRTarBase; PMID 22880027]
22. hsa-miR-551b-3p targets the mRNA of [this gene product] [ncRDeathDB; PMID 25085901]
23. hsa-miR-551b-5p targets the mRNA of [this gene product] [ncRDeathDB; PMID 25085901]
24. Phosphorylation at Ser167 by PRKCD [PhosphoSite, REACH, SIGNOR, Sparser; PMID 24211614]
25. Phosphorylation at Tyr231 by ABL1 [HPRD, KEA, PhosphoSite, REACH, SIGNOR, Sparser, phosphoELM; PMID 12777400, 12950161, 24602691, 26117330, 26340608, 26375285, 29535798]; ABL2 [HPRD, KEA, PhosphoSite, SIGNOR, phosphoELM; PMID 12777400, 12950161]
26. Phosphorylation at Tyr386 by ABL1 [HPRD, KEA, PhosphoSite, REACH, SIGNOR, Sparser, phosphoELM; PMID 12777400, 12950161, 26117330, 26340608, 26375285, 29535798]; ABL2 [HPRD, KEA, PhosphoSite, SIGNOR, phosphoELM; PMID 12777400, 12950161]
27. Binding partners, no direction known: APP [HINT, InnateDB, Lit-BM-17; PMID 10567208, 21832049]; [this gene product] [BioGRID, HINT, HPRD, Lit-BM-17; PMID 10666617, 10656833, 11134921, 29568061, 34907237, 35275189, 37216701, 37839702, 21988832]; FOXA2 [KEGG]; FOXO6 [KEGG]; PTPN11 [DOMINO, HPRD, SPIKE; PMID 15556604]; SOD1 [KEGG, Wang]; TLR10 [HPRD, InnateDB; PMID 16482509]

Intercellular roles and location: extracellular, intracellular, receptor

Target: CAT
Identifier: P04040
Protein name: Catalase